hsa-miR-6867-5p
Mus musculus, miRTarBase

Content: experimentally tested microRNA to target interactions; genes are those of the organism named

Weak evidence from HITS-CLIP聽, PMID 24038734 (26):
- Arhgef9 (CDC42 guanine nucleotide exchange factor 9)
- Cd93 (CD93 antigen)
- Cdh6 (cadherin 6)
- Dnajc6 (DnaJ heat shock protein family (Hsp40) member C6)
- Ehd3 (EH-domain containing 3)
- Fhl2 (four and a half LIM domains 2)
- Foxn3 (forkhead box N3)
- Gli2 (GLI-Kruppel family member GLI2)
- Hps3 (HPS3, biogenesis of lysosomal organelles complex 2 subunit 1)
- Igf1 (insulin-like growth factor 1)
- Itga11 (integrin alpha 11)
- Katnal1 (katanin p60 subunit A-like 1)
- Kcnq5 (potassium voltage-gated channel, subfamily Q, member 5)
- Matcap1 (microtubule associated tyrosine carboxypeptidase 1)
- Mcm8 (minichromosome maintenance 8 homologous recombination repair factor)
- Mitf (melanogenesis associated transcription factor)
- Myo1f (myosin IF)
- Nav1 (neuron navigator 1)
- Prkcb (protein kinase C, beta)
- Reep5 (receptor accessory protein 5)
- Runx1t1 (RUNX1 translocation partner 1)
- Scn1a (sodium channel, voltage-gated, type I, alpha)
- Synpo (synaptopodin)
- Tmem106b (transmembrane protein 106B)
- Zfp618 (zinc finger protein 618)
- Zswim1 (zinc finger SWIM-type containing 1)
